MNXR162296: reaction in the MetaNetX namespace

Reaction: Ppeptido (MNXM1094020) + undecaprenyl diphosphate (MNXM1364680) = undecaprenyldiphospho-N-acetyl-(N-acetyl-D-glucosaminyl)muramoyl-L-alanyl-D-glutaminyl-meso-2,6-diaminopimeloyl-D-alanyl-D-alanine (MNXM88508)
Not balanced or not checked.

The same reaction in each source database:
- BiGG PPEPTIDO: Undecaprenyl diphosphate + Ppeptido = Undecaprenyl-diphospho-N-acetylmuramoyl-(N-acetylglucosamine)-L-alanyl-D-glutaminyl-meso-2,6-diaminopimeloyl-D-alanyl-D-alanine
